EC 3.5.1.102: 2-amino-5-formylamino-6-ribosylaminopyrimidin-4(3H)-one 5'-monophosphate deformylase

Reaction catalysed:
- 2-amino-5-formylamino-6-(5-phospho-D-ribosylamino)pyrimidin-4(3H)-one + H2O = 2,5-diamino-6-(1-D-ribosylamino)pyrimidin-4(3H)-one 5'-phosphate + formate + H(+)
Comments:
- The enzyme catalyzes the second step in archaeal riboflavin and 7,8-didemethyl-8-hydroxy-5-deazariboflavin biosynthesis.
- The first step is catalyzed by EC 3.5.4.29.
- The bacterial enzyme, EC 3.5.4.25 catalyzes both reactions.
Class: Hydrolases (EC 3.-.-.-) > Acting on carbon-nitrogen bonds, other than peptide bonds (EC 3.5.-.-) > In linear amides (EC 3.5.1.-)
Rhea reactions: 2-amino-5-formylamino-6-(5-phospho-D-ribosylamino)pyrimidin-4(3H)-one + H2O = 2,5-diamino-6-(1-D-ribosylamino)pyrimidin-4(3H)-one 5'-phosphate + formate + H(+) (RHEA:27282)
Cofactors recorded on its proteins: Fe(2+) (18), Zn(2+) (18)
Pathways recorded on its proteins:
- Cofactor biosynthesis; coenzyme F420 biosynthesis (18)
- Cofactor biosynthesis; riboflavin biosynthesis (18)

Swiss-Prot proteins (18 in 18 organisms):
- Methanobrevibacter ruminantium (strain ATCC 35063 / DSM 1093 / JCM 13430 / OCM 146 / M1) (Methanobacterium ruminantium): arfB (D3E3M2)
- Methanobrevibacter smithii (strain ATCC 35061 / DSM 861 / OCM 144 / PS): arfB (A5UJL1)
- Methanocaldococcus fervens (strain DSM 4213 / JCM 15782 / AG86) (Methanococcus fervens): arfB (C7P7V6)
- Methanocaldococcus infernus (strain DSM 11812 / JCM 15783 / ME): arfB (D5VQW1)
- Methanocaldococcus jannaschii (strain ATCC 43067 / DSM 2661 / JAL-1 / JCM 10045 / NBRC 100440) (Methanococcus jannaschii): arfB (Q57580)
- Methanocaldococcus sp. (strain FS406-22): arfB (D3S4A5)
- Methanocaldococcus vulcanius (strain ATCC 700851 / DSM 12094 / M7) (Methanococcus vulcanius): arfB (C9RGE3)
- Methanococcus aeolicus (strain ATCC BAA-1280 / DSM 17508 / OCM 812 / Nankai-3): arfB (A6UUS5)
- Methanococcus maripaludis (strain C5 / ATCC BAA-1333): arfB (A4G0L4)
- Methanococcus maripaludis (strain C6 / ATCC BAA-1332): arfB (A9A8V8)
- Methanococcus maripaludis (strain C7 / ATCC BAA-1331): arfB (A6VHX1)
- Methanococcus maripaludis (strain DSM 14266 / JCM 13030 / NBRC 101832 / S2 / LL): arfB (Q6LWK4)
- Methanococcus vannielii (strain ATCC 35089 / DSM 1224 / JCM 13029 / OCM 148 / SB): arfB (A6UQY8)
- Methanococcus voltae (strain ATCC BAA-1334 / A3): arfB (D7DV18)
- Methanosphaera stadtmanae (strain ATCC 43021 / DSM 3091 / JCM 11832 / MCB-3): arfB (Q2NF45)
- Methanothermobacter marburgensis (strain ATCC BAA-927 / DSM 2133 / JCM 14651 / NBRC 100331 / OCM 82 / Marburg) (Methanobacterium thermoautotrophicum): arfB (D9PWM7)
- Methanothermobacter thermautotrophicus (strain ATCC 29096 / DSM 1053 / JCM 10044 / NBRC 100330 / Delta H) (Methanobacterium thermoautotrophicum): arfB (O26747)
- Methanothermus fervidus (strain ATCC 43054 / DSM 2088 / JCM 10308 / V24 S): arfB (E3GWT5)
